# References for The HIV-1 TAT Peptide Translocator (HIV-TAT1) Family (TC 1.C.101)

Ciobanasu, C., J.P. Siebrasse, and U. Kubitscheck. (2010). Cell-penetrating HIV1 TAT peptides can generate pores in model membranes. Biophys. J. 99: 153-162.
Durzyńska, J., &.#.3.2.1.;. Przysiecka, R. Nawrot, J. Barylski, G. Nowicki, A. Warowicka, O. Musidlak, and A. Goździcka-Józefiak. (2015). Viral and other cell-penetrating peptides as vectors of therapeutic agents in medicine. J Pharmacol Exp Ther 354: 32-42.
Herce, H.D. and A.E. Garcia. (2007). Molecular dynamics simulations suggest a mechanism for translocation of the HIV-1 TAT peptide across lipid membranes. Proc. Natl. Acad. Sci. USA 104: 20805-20810.
Hu, Y. and S. Patel. (2016). Thermodynamics of cell-penetrating HIV1 TAT peptide insertion into PC/PS/CHOL model bilayers through transmembrane pores: the roles of cholesterol and anionic lipids. Soft Matter 12: 6716-6727.
Lecoeur, H., A. Borgne-Sanchez, O. Chaloin, R. El-Khoury, M. Brabant, A. Langonné, M. Porceddu, J.J. Brière, N. Buron, D. Rebouillat, C. Péchoux, A. Deniaud, C. Brenner, J.P. Briand, S. Muller, P. Rustin, and E. Jacotot. (2012). HIV-1 Tat protein directly induces mitochondrial membrane permeabilization and inactivates cytochrome c oxidase. Cell Death Dis 3: e282.
Quan, X., D. Sun, and J. Zhou. (2019). Molecular mechanism of HIV-1 TAT peptide and its conjugated gold nanoparticles translocating across lipid membranes. Phys Chem Chem Phys. [Epub: Ahead of Print]
Wang, H., W. Huang, Y. Wang, W. Li, Q. Liu, B. Yin, L. Liang, D. Wang, X. Guan, and L. Wang. (2021). Enzyme Hinders HIV-1 Tat Viral Transport and Real-Time Measured with Nanopores. ACS Sens 6: 3781-3788.
Zeitler, M., J.P. Steringer, H.M. Müller, M.P. Mayer, and W. Nickel. (2015). HIV-Tat Protein Forms Phosphoinositide-dependent Membrane Pores Implicated in Unconventional Protein Secretion. J. Biol. Chem. 290: 21976-21984.